Organism: Mus musculus

Ligands in cell-cell communication lists:
- Tor2a (Torsin-2A): listed by ConnectomeDB2025; inferred from the human pair; PMID 30552345

Receptor: Atp5f1b
Protein name: ATP synthase F(1) complex catalytic subunit beta, mitochondrial